The RAS-RAF-MEK-ERK pathway and the mechanism of action of vemurafenib, dabrafenib and trametinib
Vemurafenib/dabrafenib and trametinib. Robert Rissmann, et al. Br J Clin Pharmacol. 2015 Oct;80(4):765-767. PMC4594714, F1

The RAS-RAF-MEK-ERK pathway and the mechanism of action of vemurafenib, dabrafenib and trametinib. Oncogenic mutations in the BRAF protein cause overactivation of this pathway, leading to increased cell proliferation, cell survival, and angiogenesis (A). Vemurafenib and dabrafenib selectively inhibit mutated BRAF proteins, whereas trametinib inhibits MEK and downstream ERK signalling. TF, transcription factor (B)
